Pathway: 7,8-dihydroneopterin triphosphate biosynthesis
Organism: Staphylococcus saprophyticus subsp. saprophyticus (strain ATCC 15305 / DSM 20229 / NCIMB 8711 / NCTC 7292 / S-41)

Class: Cofactor biosynthesis

Sub-pathway: 7,8-dihydroneopterin triphosphate from GTP
Step 1 of 1: GTP cyclohydrolase FolE2, gene folE2 (SSP2152), UniProt Q49VB3, EC 3.5.4.16
  GTP + H2O = 7,8-dihydroneopterin 3'-triphosphate + formate + H(+) [RHEA:17473]
  Evidence for the pathway: by sequence model
